Reaction catalysed:
- a lyso-ornithine lipid + a fatty acyl-[ACP] = an N(2)-[(3R)-3-(acyloxy)acyl]-L-ornithine lipid + holo-[ACP]
Rhea reactions: a lyso-ornithine lipid + a fatty acyl-[ACP] = an N(2)-[(3R)-3-(acyloxy)acyl]-L-ornithine lipid + holo-[ACP] (RHEA:55760)
Pathways recorded on its proteins:
- Lipid metabolism (4)
- Phospholipid metabolism (1)

Swiss-Prot proteins (4 in 4 organisms):
- Brucella abortus (strain 2308): olsA (Q2YQS9)
- Pseudomonas aeruginosa (strain ATCC 15692 / DSM 22644 / CIP 104116 / JCM 14847 / LMG 12228 / 1C / PRS 101 / PAO1): olsA (Q9HW50)
- Rhizobium meliloti (strain 1021) (Ensifer meliloti) (Sinorhizobium meliloti): olsA (Q7APG1)
- Rhodobacter capsulatus (strain ATCC BAA-309 / NBRC 16581 / SB1003): olsA (D5AQD5)

This is EC 2.3.1.270, lyso-ornithine lipid O-acyltransferase.
Class: Transferases (EC 2.-.-.-) > Acyltransferases (EC 2.3.-.-) > Transferring groups other than amino-acyl groups (EC 2.3.1.-)
Comments:
- This bacterial enzyme catalyzes the second step in the formation of ornithine lipids.
